Pathway figure: Yeast cell cycle
Paper: Comparison of evolutionary algorithms in gene regulatory network model inference. Alina Sîrbu, et al. BMC Bioinformatics. 2010;11:59-59. PMC2831005, Figure 10
Text mining of the figure suggests these Homo sapiens genes: FAR1, CLN3, CDC20, APC

Caption: Yeast cell cycle. Pathway for Yeast cell cycle, retrieved from Kegg database, for the 24 genes analysed. The two coloured sets of genes correspond to the two small subnetworks, (6 and 7 genes), analysed separately. The connections between genes labelled with e represent known gene regulatory interactions, while the ones labelled with p represent known interactions between proteins that can activate or repress the activity of one or several proteins involved.
